Automatic matches of the figure's words to Homo sapiens gene names (unchecked): TH, FOS, PARG

Caption: Putative targets of common changes in gene expression with single and repeated IMO stress. Pathway analysis showing the common targets which are activated or inhibited by the common genes which are decreased (green, IL15, MMP14, CXCR4) or elevated (pink, all others) or by both durations of IMO stress. The symbols are as described in figure above. The abbreviations are as follows: PARP1 [ADP-ribosyltransferase (NAD+; poly (ADP-ribose) polymerase)]; BCL2 (B-cell leukemia/lymphoma 2); BCL2L1 (Bcl2-like 1); BDKRB2 (bradykinin receptor B2); BDNF (brain-derived neurotrophic factor); CALCA (calcitonin/calcitonin-related polypeptide, alpha); CREB1 (cAMP responsive element binding protein 1); CASP3 (caspase 3); CD44 (CD44 antigen); CCK (cholecystokinin); EGR1 (early growth response 1); EGF (epidermal growth factor); EGFR (epidermal growth factor) FOS (FOS oncogene); GAL (galanin); GNRH1 (gonadotropin-releasing hormone 1); GRB2 (growth factor receptor bound protein 2); IER2 (immediate early response 2); INS (insulin); IRS1 (insulin receptor substrate 1); IGF1 (insulin-like growth factor 1); IFNG (interferon, gamma); IL15 (interleukin 15); IL4R (interleukin 4 receptor); JUN (Jun oncogene); MMP14 (matrix metalloproteinase 14); MMP9 (matrix metalloproteinase 9); MAPK1 (mitogen activated protein kinase 1); MAPK3 (mitogen activated protein kinase 3); MAP2K1 (mitogen activated protein kinase kinase 1); RAF1 (murine leukemia viral oncogene homolog 1); NGFR (nerve growth factor receptor); NMU (neuromedin U); NPY (neuropeptide Y); NTF5 (neurotrophin 5); NOS1 (nitric oxide synthase 1); NFIL3 (nuclear factor, interleukin 3 regulated); NR4A1 (nuclear receptor subfamily 4, group A, member 1); NR4A2 (nuclear receptor subfamily 4, group A, member 2); NR4A3 (nuclear receptor subfamily 4, group A, member 3); PARG [poly (ADP-ribose) glycohydrolase]; POMC (proopiomelanocortin); PDP2 (pyruvate dehydrogenase phosphatase isoenzyme 2); SST (somatostatin); SHC1 (src homology 2 domain-containing transforming protein C1); SYN1 (synapsin I); TAC1 (tachykinin, precursor 1); THBD (thrombomodulin); AKT1 (thymoma viral proto-oncogene 1); TRH (thyrotropin-releasing hormone); TGFB1 (transforming growth factor, beta 1); TNF (tumor necrosis factor); TH (tyrosine hydroxylase); UTS2 (urotensin 2); VEGF (vascular endothelial growth factor); VIP (vasoactive intestinal peptide); VGF (VGF nerve growth factor inducible).
Paper: Identifying the Stress Transcriptome in the Adrenal Medulla Following Acute and Repeated Immobilization. Xiaoping Liu, et al. Ann N Y Acad Sci. ;1148:1-28. PMC2785127, F5
Pathway figure: Putative targets of common changes in gene expression with single and repeated IMO stress
